Chang2010_Reduced_Kidney_FBA (BioModels MODEL1011080004): Exchange and demand reactions
Organism: Homo sapiens
108 reactions.

Boundary reactions, cytoplasm, leaves the system: Tryptamine; cAMP; Urate; Prostaglandin D2; 1-alpha,25-Dihydroxyvitamin D3; Urea; Prostaglandin I2; H+; L-Carnosine; L-Valine; L-Tyrosine; L-Tryptophan; L-Threonine; L-Serine; L-Proline; L-Phenylalanine; L-Methionine; L-Lysine; L-Leucine; L-Isoleucine; L-Histidine; Glycine; L-Glutamate; L-Glutamine; L-Cysteine; L-Aspartate; L-Asparagine; L-Arginine; L-Alanine; D-Glucose; Citrate; Acetate; Bicarbonate; H2O; Phosphate; Oxalate; Formate; potassium; Chloride; Calcium; Sodium.

Boundary reactions, extracellular, leaves the system: Prostaglandin I2; 1-alpha,25-Dihydroxyvitamin D3; Urate; Deoxyinosine; Deoxyadenosine.

Boundary reactions, extracellular, enters the system: L-Carnosine; Oxalate; Bicarbonate; Chloride; Calcium; Reduced glutathione; L-Tryptophan; L-Serine; L-Lysine; Glycine; L-Cysteine; L-Methionine; L-Valine; L-Tyrosine; L-Threonine; L-Proline; L-Phenylalanine; Sodium; L-Leucine; potassium; L-Isoleucine; L-Histidine; L-Glutamate; L-Aspartate; L-Asparagine; L-Arginine; L-Alanine; Acetate; L-Glutamine; Citrate; H+; Phosphate; H2O; D-Glucose.

Boundary reactions, nucleus, leaves the system: 4-oxo-retonoic acid; 4 hydroxy retinoic acid; 13-cis-retinoate; 13-cis-oxo-retinoic acid.

Boundary reactions, extracellular, both ways: Retinoate; Methylglyoxal; L-Cystine; 25-Hydroxyvitamin D3; Pyridoxal; 4-Pyridoxate; arachidonic acid; AMP; Oxidized glutathione; Deoxyguanosine; Acetaldehyde; Urea; Inosine; Adenosine; Ammonium; Pyruvate; L-Lactate; Ethanol; 4-Aminobutanoate; Adenine; CO2; O2; D-Ribose; myo-Inositol.